Gng8 (MGI:MGI:109163)
GO-CAM causal activity model. Organism: Mus musculus.

Annotated activities:
- Gng8 acts causally upstream of or within cellular response to pheromone (occurs in accessory olfactory bulb) [mutant phenotype: PMID 23836683]
- Gng8 acts causally upstream of or within social behavior [mutant phenotype: PMID 23836683]
- Gng8 acts causally upstream of or within nose development (occurs in vomeronasal organ) [mutant phenotype: PMID 23836683]